GHSR-GPR83 complex
Homo sapiens, CORUM

Functions: G protein-coupled receptor signaling pathway; neuropeptide signaling pathway
Cell line: COS-7 cells; HEK293 cells
Purification: enzyme linked immunosorbent assay; bimolecular fluorescence complementation
Reference: PMID 27936173

Subunits (2):
- GPR83 (G protein-coupled receptor 83): G-protein coupled receptor 83
- GHSR (growth hormone secretagogue receptor): Growth hormone secretagogue receptor type 1
